MIR142 (Homo sapiens): relations recorded in Comparative Toxicogenomics Database
This database curates links between chemicals and genes. Its gene-to-gene pairs are inferred by rule, often only because both genes are linked to the same chemical, so the cited papers may not show a direct effect.

MIR142 changes the state of NFKBIA [PMID 34427876]; RELA [PMID 34427876].
MIR142 controls expression of IL6 [PMID 34427876]; KPNA4 [PMID 34427876]; TNF [PMID 34427876].
MIR142 has its expression controlled by SOD1 [PMID 27629361].
MIR142 is affected by (-)-citrinin [PMID 30428381]; 17beta-estradiol [PMID 22113133]; Arsenic [PMID 30457847]; Carbon [PMID 26068961]; N-methyl-4-phenylpyridinium [PMID 34427876]; benzo[a]pyrene [PMID 27901495]; berberine [PMID 34427876]; bisphenol A [PMID 31601247]; lead nitrate [PMID 35738543]; medroxyprogesterone acetate [PMID 22543862]; methamidophos [PMID 30602960]; ochratoxin A [PMID 30428381]; paraben [PMID 26090578]; paracetamol [PMID 27397436, 28545106]; phenols [PMID 26090578]; progesterone [PMID 22950660]; sodium arsenite [PMID 30334557]; streptozocin; zirconium atom [PMID 27611787].